Rattanakul2003_BoneFormationModel (BioModels BIOMD0000000274)

Organism: Chordata
Publication: PMID 12753937
Annotated as: GO:0001503, GO:0045453

This a model from the article:
Modeling of bone formation and resorption mediated by parathyroid hormone: response to estrogen/PTH therapy.
Rattanakul C, Lenbury Y, Krishnamara N, Wollkind DJ. Biosystems 2003:70(1):55-72. 12753937,
Abstract:
Bone, a major reservoir of body calcium, is under the hormonal control of the parathyroid hormone (PTH). Several aspects of its growth, turnover, and mechanism, occur in the absence of gonadal hormones. Sex steroids such as estrogen, nonetheless, play an important role in bone physiology, and are extremely essential to maintain bone balance in adults. In order to provide a basis for understanding the underlying mechanisms of bone remodeling as it is mediated by PTH, we propose here a mathematical model of the process. The nonlinear system model is then utilized to study the temporal effect of PTH as well as the action of estrogen replacement therapy on bone turnover. Analysis of the model is done on the assumption, supported by reported clinical evidence, that the process is characterized by highly diversified dynamics, which warrants the use of singular perturbation arguments. The model is shown to exhibit limit cycle behavior, which can develop into chaotic dynamics for certain ranges of the system's parametric values. Effects of estrogen and PTH administrations are then investigated by extending on the core model. Analysis of the model seems to indicate that the paradoxical observation that intermittent PTH administration causes net bone deposition while continuous administration causes net bone loss, and certain other reported phenomena may be attributed to the highly diversified dynamics which characterizes this nonlinear remodeling process.
This model was taken from the CellML repository and automatically converted to SBML.
The original model was:
rattananakul, lenbury, krishnamara, wollkind. (2003) - version01
The original CellML model was created by:
Lloyd, Catherine, May
The University of Auckland
Auckland Bioengineering Institute

Compartments: Compartment (size 1) BTO:0000140

Species
- PTH: symbol x; initial 2; UniProt P01270 PTH
- active osteoclasts: symbol y; initial 1; BTO:0000968
- active osteoblasts: symbol z; initial 0.15; BTO:0001593

Rules and equations
- d(x)/dt = a1 / (k1 + y) - b1 * x
- d(y)/dt = epsilon * ((a2 + a3 * x) * y * z / (k2 + x^2) - b2 * y)
- d(z)/dt = epsilon * delta * (a4 * x - (b3 * z + a5 * x * z / (k3 + x)))

Parameters
epsilon = 0.1; delta = 0.9; a1 = 0.05; a2 = 0.009; a3 = 0.675; a4 = 0.01; a5 = 0.005; b1 = 0.1; b2 = 0.3; b3 = 0.01; k1 = 0.1; k2 = 0.5
k3 = 0.025